MNXR190884: DATP:uridine 5'-phosphotransferase

Reaction: uridine + dATP = UMP + H(+) + dADP
Mass and charge balanced.
Compounds:
- uridine (MNXM1103104; chebi:16704), C9H12N2O6, charge 0, SMILES O=C1C=CN([C@@H]2O[C@H](CO)[C@@H](O)[C@H]2O)C(=O)N1
- dATP (MNXM286; chebi:61404), C10H12N5O12P3, charge -4, SMILES NC1=NC=NC2=C1N=CN2[C@H]1C[C@H](O)[C@@H](COP(=O)([O-])OP(=O)([O-])OP(=O)([O-])[O-])O1
- UMP (MNXM1104823; chebi:57865), C9H11N2O9P, charge -2, SMILES O=C1C=CN([C@@H]2O[C@H](COP(=O)([O-])[O-])[C@@H](O)[C@H]2O)C(=O)N1
- H(+) (MNXM1; mnx:PROTON), H, charge 1, SMILES [H+]
- dADP (MNXM735047; chebi:57667), C10H12N5O9P2, charge -3, SMILES NC1=NC=NC2=C1N=CN2[C@H]1C[C@H](O)[C@@H](COP(=O)([O-])OP(=O)([O-])[O-])O1
EC numbers: 2.7.1.48 (uridine/cytidine kinase)

The same reaction in each source database:
- BiGG DATUP (DATP:uridine 5'-phosphotransferase): DADP C10H12N5O9P2 + H+ + UMP C9H11N2O9P = DATP C10H12N5O12P3 + Uridine
- BiGG DAUPP (DATP uridine 5'-phosphotransferase): DADP C10H12N5O9P2 + UMP C9H11N2O9P = DATP C10H12N5O12P3 + Uridine
- ModelSEED rxn01129 (dATP:uridine 5'-phosphotransferase; R01549): dATP + Uridine = H+ + UMP + dADP
- VMH URIK7: dATP + Uridine => h + UMP + dADP
